Regulator: MIF (macrophage migration inhibitory factor)
Species: Homo sapiens
Database: CollecTRI2
Regulator class: other regulator or complex
Content: signed links from curated resources and from text mining of abstracts (ExTRI2); counts in brackets are statements of an increase or a decrease

Repressed targets (2):
- HBA1 (hemoglobin subunit alpha 1): SIGNOR (0 up, 3 down); PMID 16636133
- HBB (hemoglobin subunit beta): SIGNOR (0 up, 3 down); PMID 16636133
